Pathway: CDP-diacylglycerol biosynthesis
Organism: Salmonella agona (strain SL483)

Class: Phospholipid metabolism

Sub-pathway: CDP-diacylglycerol from sn-glycerol 3-phosphate
Step 1 of 3: Glycerol-3-phosphate acyltransferase, gene plsB (SeAg_B4492), UniProt B5F1Q4, EC 2.3.1.15
  sn-glycerol 3-phosphate + an acyl-CoA = a 1-acyl-sn-glycero-3-phosphate + CoA [RHEA:15325]
  Location: Cell inner membrane; Peripheral membrane protein; Cytoplasmic side
  Evidence for the pathway: by sequence model
